Action of fractalkine on JEG-3 trophoblast cells Fractalkine binds to its cognate receptor on the surface of trophoblast cells activating MAPK and AKT pathways
Fractalkine Regulates HEC-1A/JEG-3 Interaction by Influencing the Expression of Implantation-Related Genes in an In Vitro Co-Culture Model. Ramóna Pap, et al. Int J Mol Sci. 2020 May;21(9):3175. PMC7246682, F6

Mechanism of action of fractalkine on JEG-3 trophoblast cells Fractalkine binds to its cognate receptor on the surface of trophoblast cells activating MAPK and AKT pathways. MAPKs can phosphorylate PR on serine amino acid residue increasing its activity. Secreted activin may bind to activin receptor on the surface of trophoblast cells activating SMAD2/3 transcription factors that are also the targets of the BMP2/BMPR signalling pathway. SMAD2/3 transcription factors can upregulate MMP2 and MMP9 expressions. MAPKs are activated by fractalkine signal transduction pathway, act positively on MMP2 and MMP9 transcription. PR influenced by fractalkine can also affect MMP2 synthesis.

Candidate Homo sapiens genes, from OCR of the figure and alias matching: BMP2, SMAD2, SMAD3, MMP2, MMP9, CX3CL1, CX3CR1
